Probable endopeptidase NlpC (nlpC, b1708, UniProt P23898)

Organism: Escherichia coli K-12 MG1655
EC: 3.4.-.-
General function: cysteine-type peptidase activity

Gene Ontology:
Function: cysteine-type peptidase activity; plasma membrane